MNXR196817: ginsenosidase type III

Reaction: 2 D-glucose + (20S)-ginsenoside C-K = (20S)-ginsenoside Rd + 2 H2O
Mass and charge balanced.
Compounds:
- D-glucose (MNXM1364061; chebi:4167), C6H12O6, charge 0, SMILES OC[C@H]1OC(O)[C@H](O)[C@@H](O)[C@@H]1O
- (20S)-ginsenoside C-K (MNXM1368176; chebi:77146), C36H62O8, charge 0, SMILES CC(C)=CCC[C@](C)(O[C@@H]1O[C@H](CO)[C@@H](O)[C@H](O)[C@H]1O)[C@H]1CC[C@]2(C)[C@@H]1[C@H](O)C[C@@H]1[C@@]3(C)CC[C@H](O)C(C)(C)[C@@H]3CC[C@]12C
- (20S)-ginsenoside Rd (MNXM726320; chebi:67988), C48H82O18, charge 0, SMILES CC(C)=CCC[C@](C)(O[C@@H]1O[C@H](CO)[C@@H](O)[C@H](O)[C@H]1O)[C@H]1CC[C@]2(C)[C@@H]1[C@H](O)C[C@@H]1[C@@]3(C)CC[C@H](O[C@@H]4O[C@H](CO)[C@@H](O)[C@H](O)[C@H]4O[C@@H]4O[C@H](CO)[C@@H](O)[C@H](O)[C@H]4O)C(C)(C)[C@@H]3CC[C@]12C
- H2O (WATER; mnx:WATER), H2O, charge 0, SMILES [H]O[H]
EC numbers: 3.2.1.191 (ginsenosidase type III); 3.2.1.z

The same reaction in each source database:
- MetaCyc RXN-14617: ginsenoside Rd + 2 H2O => ginsenoside C-K + 2 D-glucopyranose
- Rhea 40743: (20S)-ginsenoside Rd + 2 H2O = (20S)-ginsenoside C-K + 2 D-glucose
